MNXR122575: RXN-9001.c

Reaction: UDP + 3 H(+) + oleanolate 3-beta-D-glucuronoside-(3,1)-galactoside = UDP-alpha-D-galactose + oleanolic acid 3-O-beta-D-glucosiduronic acid
Mass and charge balanced.
Compounds:
- UDP (MNXM1102128; chebi:58223), C9H11N2O12P2, charge -3, SMILES O=C1C=CN([C@@H]2O[C@H](COP(=O)([O-])OP(=O)([O-])[O-])[C@@H](O)[C@H]2O)C(=O)N1
- H(+) (MNXM1; mnx:PROTON), H, charge 1, SMILES [H+]
- oleanolate 3-beta-D-glucuronoside-(3,1)-galactoside (MNXM8960; metacycM:CPD-9461), C42H64O14, charge -2, SMILES CC1(C)CC[C@]2(C(=O)[O-])CC[C@]3(C)C(=CC[C@@H]4[C@@]5(C)CC[C@H](O[C@@H]6O[C@H](C(=O)[O-])[C@@H](O)[C@H](O[C@@H]7O[C@H](CO)[C@H](O)[C@H](O)[C@H]7O)[C@H]6O)C(C)(C)[C@@H]5CC[C@]43C)[C@@H]2C1
- UDP-alpha-D-galactose (MNXM1104754; chebi:66914), C15H22N2O17P2, charge -2, SMILES O=C1C=CN([C@@H]2O[C@H](COP(=O)([O-])OP(=O)([O-])O[C@H]3O[C@H](CO)[C@H](O)[C@H](O)[C@H]3O)[C@@H](O)[C@H]2O)C(=O)N1
- oleanolic acid 3-O-beta-D-glucosiduronic acid (MNXM737262; chebi:37658), C36H56O9, charge 0, SMILES CC1(C)CC[C@]2(C(=O)O)CC[C@]3(C)C(=CC[C@@H]4[C@@]5(C)CC[C@H](O[C@@H]6O[C@H](C(=O)O)[C@@H](O)[C@H](O)[C@H]6O)C(C)(C)[C@@H]5CC[C@]43C)[C@@H]2C1
EC numbers: 2.4.1; 2.4.1.-

The same reaction in each source database:
- MetaCyc RXN-9001: UDP-alpha-D-galactose + oleanolate 3 beta-D-glucuronoside => H+ + UDP + oleanolate 3-beta-D-glucuronoside-(3,1)-galactoside
- ModelSEED rxn25288 (RXN-9001.c): UDP-galactose + Oleanoic acid 3-O-glucuronide = UDP + oleanolate 3-beta-D-glucuronoside-(3,1)-galactoside
- ModelSEED rxn40837: Oleanoic acid 3-O-glucuronide + UDP-D-galactopyranose = UDP + oleanolate 3-beta-D-glucuronoside-(3,1)-galactoside
